Pathway figure: Activity-dependent neuronal signalling and autism spectrum disorder
Paper: Activity-dependent neuronal signalling and autism spectrum disorder. Daniel H. Ebert, et al. Nature. ;493(7432):327-337. PMC3576027, F3
Text mining of the figure suggests these Homo sapiens genes: SRF, NPAS4, CARF, ARC, BDNF, UBE3A, MECP2
Text mining of the figure suggests these Mus musculus genes: ras, ac, Srf, Npas4, Carf, Arc, Bdnf, Ube3a, Mecp2

Caption: Activation of NMDA receptors and L-type voltage-sensitive calcium channels (L-VSCC) trigger calcium influx and induction of calcium-dependent signalling molecules, including CaMKK that activates the kinases CaMKII and CaMKIV, calcium-sensitive adenylyl cyclases (AC) that activate PKA, and the calcium dependent phosphatase calcineurin. In addition, the RAS–ERK–RSK/MSK pathway is activated upon stimulation of L-VSCC. These signalling cascades phosphorylate or dephosphorylate transcriptional regulators in the nucleus, leading to the expression of transcription factors (shown as c-Fos and NPAS4). These transcription factors contribute to the regulation of activity-dependent gene transcription and to the expression of effectors that function to modify synapses (shown as BDNF, Arc and Ube3A). In addition, changes in chromatin modifications (including histone acetylation), and the phosphorylation of chromatin-associated proteins (for example, MECP2) may modulate activity-dependent gene transcription. Mutations of proteins involved in activity-dependent gene expression are associated with some forms of ASD including L-VSCC in Timothy syndrome, RSK2 in Coffin-Lowry, CBP in Rubenstein-Taybi, Ube3A in Angelman syndrome and MeCP2 in Rett syndrome. Ac, acetylation; CaRF, calcium response factor; Me, methylation; P, phosphorylation
